Organism: Homo sapiens

Complexes listed under this subunit:
1. [this subunit] x3 [PDB; PDB:6xvs, PDB:6xvy, PDB:6sts, PDB:4a1h, PDB:6ew5, PDB:7ntp, PDB:4a1y]

Subunit: PMP2